17,20-dihydroxy-4-pregnen-3-one
Sparus aurata, Comparative Toxicogenomics Database, MeSH C007433

Effects on cell and tissue processes:
- [bisphenol A affects steroid biosynthetic process] which results in increased abundance of 17,20-dihydroxy-4-pregnen-3-one, in Plasma (PMID 31658598)
